Curated chemical-gene interactions, Comparative Toxicogenomics Database
Organism: Rattus norvegicus

The compound results in decreased expression of protein:
- Il6 (PMID 30414958)

Interactions in context:
- the compound inhibits the reaction [Paclitaxel results in increased expression of BDNF protein] (PMID 30414958)
- the compound inhibits the reaction [Paclitaxel results in increased expression of CAMK2A protein] (PMID 30414958)
- the compound binds to and results in increased activity of CNR2 protein (PMID 18846037)
- [the compound binds to and results in increased activity of CNR2 protein] which results in decreased susceptibility to Paclitaxel (PMID 18846037)
- the compound inhibits the reaction [Paclitaxel results in increased expression of CNR2 protein] (PMID 30414958)
- iodopravadoline inhibits the reaction [[the compound binds to and results in increased activity of CNR2 protein] which results in decreased susceptibility to Paclitaxel] (PMID 18846037)
- the compound inhibits the reaction [Paclitaxel results in increased phosphorylation of CREB1 protein] (PMID 30414958)
- the compound inhibits the reaction [Paclitaxel results in increased expression of FOSB protein alternative form] (PMID 30414958)
- the compound inhibits the reaction [Paclitaxel results in increased expression of GRIA1 protein] (PMID 30414958)
- the compound inhibits the reaction [Paclitaxel results in increased expression of GRIN2B protein] (PMID 30414958)
- [the compound co-treated with Paclitaxel] results in increased expression of IL10 protein (PMID 30414958)
- the compound inhibits the reaction [Paclitaxel results in increased expression of IRF8 mRNA] (PMID 30414958)
- the compound inhibits the reaction [Paclitaxel results in increased expression of IRF8 protein] (PMID 30414958)
- the compound inhibits the reaction [Paclitaxel results in increased expression of P2RX4 protein] (PMID 30414958)
- the compound inhibits the reaction [Paclitaxel results in increased phosphorylation of RELA protein] (PMID 30414958)
- the compound inhibits the reaction [Paclitaxel results in decreased expression of SLC12A5 protein] (PMID 30414958)

Effects on cell and tissue processes:
- the compound inhibits the reaction [Paclitaxel results in increased microglial cell activation], in Spinal Cord Dorsal Horn, Microglia (PMID 30414958)
- the compound inhibits the reaction [[Paclitaxel results in increased microglial cell activation] which results in increased expression of CNR2 protein], in Spinal Cord Dorsal Horn, Microglia (PMID 30414958)

Compound: 1-((3-benzyl-3-methyl-2,3-dihydro-1-benzofuran-6-yl)carbonyl)piperidine (MeSH C534147)
